GPR31
Class: G protein-coupled receptor
Family: Class A Orphans with emerging pharmacology
Genes: human GPR31; mouse Gpr31c; rat Gpr31

Ligands:
1. Endogenous: 12S-HETE (agonist, full agonist, selective; pEC50 9.6; mouse; PMID 21712392)
2. 12S-[3H]HETE (agonist; pKd 8.3; mouse; PMID 21712392)